Ortholog: gem associated protein 6
KEGG ortholog K13134
Symbol: GEMIN6, SIP2

## Functional classification
KEGG Orthology (KO) > Brite Hierarchies > Protein families: genetic information processing > Spliceosome
Spliceosome > Other splicing related proteins > Proteins involved in snRNP biogenesis > SMN complex factors

## Genes in model organisms
Homo sapiens (human): GEMIN6
Mus musculus (house mouse): Gm3678, Gemin6-ps, Gemin6
Caenorhabditis elegans (nematode): D1007.4
Rattus norvegicus (rat): Gemin6
Danio rerio (zebrafish): gemin6

## References
Chari A et al. An assembly chaperone collaborates with the SMN complex to generate spliceosomal SnRNPs. Cell 135:497-509 (2008) doi:10.1016/j.cell.2008.09.020
